RHEA:68376: L-asparagine + glyoxylate = 2-oxosuccinamate + glycine

Left side:
- L-asparagine [L-asparagine zwitterion]: CHEBI:58048; formula C4H8N2O3, charge 0; SMILES NC(=O)C[C@H]([NH3+])C(=O)[O-]
- glyoxylate: CHEBI:36655; formula C2HO3, charge -1; SMILES O=CC(=O)[O-]
Right side:
- 2-oxosuccinamate: CHEBI:57735; formula C4H4NO4, charge -1; SMILES NC(=O)CC(=O)C(=O)[O-]
- glycine [glycine zwitterion]: CHEBI:57305; formula C2H5NO2, charge 0; SMILES [NH3+]CC(=O)[O-]
Reaction SMILES (left to right): NC(=O)C[C@H]([NH3+])C(=O)[O-].[H]C(=O)C(=O)[O-]>>NC(=O)CC(=O)C(=O)[O-].[NH3+]CC(=O)[O-]
Status: approved, chemically balanced.
Gene Ontology function: GO:0047297 L-asparagine:oxo-acid transaminase activity
Cross-references: MetaCyc ASPAROXO-RXN
Specific form of: a 2-oxocarboxylate + L-asparagine = 2-oxosuccinamate + an L-alpha-amino acid (RHEA:19813); an L-alpha-amino acid + glyoxylate = a 2-oxocarboxylate + glycine (RHEA:81619)

Enzymes curated in Swiss-Prot (1 proteins, 1 organisms):
- Arabidopsis thaliana (Mouse-ear cress): AGT1, Serine--glyoxylate aminotransferase (Q56YA5; physiological direction left-to-right; experimental; PMID:23098902)

Literature: PMID:23098902
